Amino acids
Signalling relations curated in SPIKE. Organism: Homo sapiens.

- Downstream: Amino acids inhibits (-) RAG by physical interaction, acting on RRAGC [Kim 2008, PMID 18604198] [Sancak 2008, PMID 18497260]
- Downstream: Amino acids activates (+) RAG by indirect, acting on RRAGC [Kim 2008, PMID 18604198] [Sancak 2008, PMID 18497260]